EC 3.1.3.92: kanosamine-6-phosphate phosphatase (BRENDA)
BRENDA pathways: kanosamine biosynthesis II
MetaCyc pathways: kanosamine biosynthesis II

Protein in Bacillus subtilis: ntdB (O07565) [Vetter 2013]
Substrates and products in Bacillus subtilis: D-glucosamine 6-phosphate + H2O -> D-glucosamine + phosphate (about 1% of the activity with kanosamine 6-phosphate) [Vetter 2013]; kanosamine 6-phosphate + H2O -> kanosamine + phosphate [Vetter 2013]; no substrates: glucose 6-phosphate, 4-nitrophenyl phosphate, 3,3'-neotrehalosediamine 6-phosphate, 3,3'-neotrehalosediamine 6'-phosphate, 3,3'-neotrehalosediamine 6,6'-bisphosphate, glucose 1-phosphate [Vetter 2013]
KM in Bacillus subtilis: 0.101 mM for kanosamine 6-phosphate (pH not specified in the publication, temperature not specified in the publication) [Vetter 2013]
kcat in Bacillus subtilis: 32 s-1 for kanosamine 6-phosphate (pH not specified in the publication, temperature not specified in the publication) [Vetter 2013]
Function in Bacillus subtilis: physiological function (the ntd operon is essential for biosynthesis of the unusual disaccharide 3,3'-neotrehalosadiamine. The enzymes catalyze the biosynthesis of kanosamine from glucose 6-phosphate. NtdC is a glucose-6-phosphate 3-dehydrogenase, NtdA is a pyridoxal phosphate-dependent 3-oxo-glucose-6-phosphate:glutamate aminotransferase, and NtdB is a kanosamine-6-phosphate phosphatase) [Vetter 2013]
Cloning in Bacillus subtilis: expression in 'Escherichia coli [Vetter 2013]
Names used in Bacillus subtilis: ntdB [Vetter 2013]; yhjK [Vetter 2013]

References:
[Vetter 2013] Vetter, N.D.; Langill, D.M.; Anjum, S.; Boisvert-Martel, J.; Jagdhane, R.C.; Omene, E.; Zheng, H.; van Straaten, K.E.; Asiamah, I.; Krol, E.S.; Sanders, D.A.; Palmer, D.R. A previously unrecognized kanosamine biosynthesis pathway in Bacillus subtilis (2013), J. Am. Chem. Soc., 135, 5970-5973.